Pathway figure: Influence of RANKL, sclerostin, and DKK1 on glucose metabolism and the corresponding signaling cascade
Paper: Research Progress on the Influence of Novel Targeted Drugs for Osteoporosis on Glucose Metabolism. Lingyang Meng, et al. Biomolecules. 2025 Mar;15(3). PMC11939858, F1
Possible Homo sapiens genes, matched automatically to the figure's text: LRP5, LRP6, DKK1, DPP4, CXCL1, APC, CTNNB1, TRAF3, MTOR

Caption: The influence of RANKL, sclerostin, and DKK1 on glucose metabolism and the corresponding signaling cascade. RANKL exerts detrimental effects on glucose homeostasis through multiple pathways. By activating NF-κB signaling pathway, RANKL induces high level of TNF-α, IL-1 and CXCL1 expression, causing hepatic chronic inflammation, and reduces insulin sensitivity, glucose uptake, and possibly skeletal muscle mass and strength. Additionally, RANKL impairs β-cell survival and proliferation, potentially via activating RANK-TRAF6-induced NF-κB, TRAF3/NIK, p38 MAPK, and GSK pathways and by inhibiting CREB signaling. Additionally, RANKL stimulates DPP4 secretion from osteoclasts, which degrades GLP-1, leading to insulin resistance and decreased glucose uptake in the liver and skeletal muscle, and lower insulin secretion. Denosumab may mitigate the negative effects mentioned above by targeting RANKL. Both sclerostin and DKK1 inhibit the binding of Wnt and LRP5/6, thereby reducing the stability of β-catenin, which transfers into the nucleus and promotes expression of downstream genes. Sclerostin could induce skeletal muscle insulin resistance via upregulation of ER stress by mTOR-mediated suppression of autophagy. DKK1 is speculated to have a negative relationship with β-cell proliferation and survival. Romosuzumab and DKK1-Ab may improve glucose metabolism by inhibiting these processes, respectively. CREB, cyclic-AMP response binding protein; CXCL1, chemokine (C-X-C motif) ligand 1; DKK1, Dickkopf-1; DPP4, dipeptidyl peptidase-4; ER, endoplasmic reticulum; GLP-1, glucagon-like peptide-1; GSK, glycogen synthase kinase; IL-1, interleukin-1; LRP5/6, lipoprotein receptor-related protein 5/6; MAPK, mitogen-activated protein kinase; mTOR, mammalian target of rapamycin; NIK, NF-κB-inducing kinase; NF-κB, nuclear factor kappa B; RANKL, receptor activator of nuclear factor kappa B ligand; Romo, romosuzumab; TNF-α, tumor necrosis factor α; TRAF, tumor necrosis factor receptor-associated factor. Dashed lines indicate the presumed mechanism
